EC 5.4.2.6: beta-Phosphoglucomutase (BRENDA) (part 2 of 2)
Reaction: beta-D-glucose 1-phosphate = beta-D-glucose 6-phosphate

Protein in Thermotoga maritima: studied in [Strange 2009]
Substrates and products in Thermotoga maritima: beta-D-Glucose 1-phosphate -> beta-D-Glucose 6-phosphate [Strange 2009]
Subunits in Thermotoga maritima: monomer (gel filtration) [Strange 2009]
Crystal structure in Thermotoga maritima: sitting drop vapor diffusion method, using 0.1 M trisodium citrate pH 5.0 containing 1.8 M ammonium sulfate [Strange 2009]
Cloning in Thermotoga maritima: expressed in Escherichia coli Rosetta (DE3) cells [Strange 2009]
Purification in Thermotoga maritima: Toyopearl SuperQ-650M column chromatography, Resource Q column chromatography, and Superdex 75 gel filtration [Strange 2009]
Names used in Thermotoga maritima: beta-PGM [Strange 2009]; TM1254 (putative beta-phosphoglucomutase) [Strange 2009]

Protein in Neisseria perflava: studied in [Ben-Zvi 1961]
Natural substrates and products in Neisseria perflava: beta-D-Glucose 1-phosphate -> ? (enzyme of the nonhydrolytic pathway for maltose metabolism) [Ben-Zvi 1961]
Substrates and products in Neisseria perflava: beta-D-Glucose 1-phosphate -> beta-D-Glucose 6-phosphate (r) [Ben-Zvi 1961]
Metals and ions in Neisseria perflava: Mg2+ (Mn2+ or Mg2+ required) [Ben-Zvi 1961]; Mn2+ (Mn2+ or Mg2+ required, optimal molar ratio of beta-glucose 1-phosphate to Mn2+ is 5:1) [Ben-Zvi 1961]

Protein in Pyrococcus sp. ST04: I3RFR5 [Jung 2014]
Natural substrates and products in Pyrococcus sp. ST04: beta-D-Glucose 1-phosphate <=> beta-D-Glucose 6-phosphate (the enzyme is involved in conversion of kojibiose into beta-D-glucose 6-phosphate, a substrate of the glycolytic pathway. Disaccharide utilization pathway via phosphorolysis in hyperthermophilic archaea) [Jung 2014]; beta-D-Glucose 1-phosphate <=> beta-D-Glucose 6-phosphate (the enzyme is involved in the kojibiose catabolic pathway) [Jung 2014]
Substrates and products in Pyrococcus sp. ST04: beta-D-Glucose 1-phosphate <=> beta-D-Glucose 6-phosphate [Jung 2014]; beta-D-Glucose 1-phosphate <=> beta-D-Glucose 6-phosphate (conversion activity from beta-D-glucose 1-phosphate to beta-D-glucose 6-phosphate is 46.81 U/mg, and reverse conversion activity from beta-D-glucose 6-phosphate to beta-D-glucose 1-phosphate is 3.51 U/mg) [Jung 2014]

Protein in Neisseria meningitidis: studied in [Dai 2009]
Substrates and products in Neisseria meningitidis: beta-D-Glucose 1-phosphate -> beta-D-Glucose 6-phosphate [Dai 2009]
Metals and ions in Neisseria meningitidis: Mg2+ (required) [Dai 2009]
Names used in Neisseria meningitidis: beta-PGM [Dai 2009]

Protein in Thermotoga maritima MSB8 / DSM 3109 / ATCC 43589: studied in [Strange 2009]
Substrates and products in Thermotoga maritima MSB8 / DSM 3109 / ATCC 43589: beta-D-Glucose 1-phosphate -> beta-D-Glucose 6-phosphate [Strange 2009]

Protein in Streptococcus mutans UA159: gene SMU.1747c or pgmB [Buckley 2014]
Natural substrates and products in Streptococcus mutans UA159: beta-D-Glucose 1-phosphate <=> beta-D-Glucose 6-phosphate [Buckley 2014]

References:
[Ben-Zvi 1961] Ben-Zvi, R.; Schramm, M. A phosphoglucomutase specific for beta-glucose 1-phosphate (1961), J. Biol. Chem., 236, 2186-2189.
[Strange 2009] Strange, R.W.; Antonyuk, S.V.; Ellis, M.J.; Bessho, Y.; Kuramitsu, S.; Shinkai, A.; Yokoyama, S.; Hasnain, S.S. Structure of a putative beta-phosphoglucomutase (TM1254) from Thermotoga maritima (2009), Acta Crystallogr. Sect. F, 65, 1218-1221.
[Dai 2009] Dai, J.; Finci, L.; Zhang, C.; Lahiri, S.; Zhang, G.; Peisach, E.; Allen, K.N.; Dunaway-Mariano, D. Analysis of the structural determinants underlying discrimination between substrate and solvent in beta-phosphoglucomutase catalysis (2009), Biochemistry, 48, 1984-1995.
[Jung 2014] Jung, J.H.; Seo, D.H.; Holden, J.F.; Park, C.S. Identification and characterization of an archaeal kojibiose catabolic pathway in the hyperthermophilic Pyrococcus sp. strain ST04 (2014), J. Bacteriol., 196, 1122-1131.
[Buckley 2014] Buckley, A.A.; Faustoferri, R.C.; Quivey, R.G. beta-Phosphoglucomutase contributes to aciduricity in Streptococcus mutans (2014), Microbiology, 160, 818-827.